Text mining of the figure suggests these Homo sapiens genes: EGF, TNF, JUNB, JUND, ATF2, SRF, IRS1, BID, BAD, BAX

Caption: A. number of stimuli, including growth factors, cytokines, PAMPs, ROS, and environmental stresses activate the JNK signaling pathway through a 3-tier kinase cascade that includes MAP3Ks (ASK1, TAK1, MEKKs and MLKs), MAP2Ks (MKK4 and MKK7), and JNKs. Activated JNKs phosphorylate their substrates, which include transcription factors (c-Jun, JunB, JunD, p53, and c-Myc) and mitochondrial proteins (Bcl-2, Bid, Bim, Bax, and Mcl-1), to induce various biological responses.B. The JNK protein contains a conserved dual phosphorylation Thr-Pro-Tyr motif in its activation loop and has a common substrate docking site in C-terminus and a glutamate/aspartate domain in its N-terminus to mediate interactions with MAP2Ks, phosphatases, and substrates.
Paper: A Liver Full of JNK: Signaling in Regulation of Cell Function and Disease Pathogenesis, and Clinical Approaches. Ekihiro Seki, et al. Gastroenterology. ;143(2):307-320. PMC3523093, Figure 1
Pathway figure: Liver Full of JNK: Signaling in Regulation of Cell Function and Disease Pathogenesis, and Clinical Approaches
